Migalastat (USAN/INN)
KEGG drug D10359

Properties
- Formula: C6H13NO4
- Exact mass: 163.0845
- Mol weight: 163.17

Efficacy
- Stabilizer (alpha-galactosidase A)

Classification
- Anatomical Therapeutic Chemical (ATC) classification > A ALIMENTARY TRACT AND METABOLISM > A16 OTHER ALIMENTARY TRACT AND METABOLISM PRODUCTS > A16A OTHER ALIMENTARY TRACT AND METABOLISM PRODUCTS > A16AX Various alimentary tract and metabolism products > A16AX14 Migalastat

Comment
- Pharmacological chaperone
- Treatment of Fabry disease
- ATC code: A16AX14
- Chemical structure group: DG02691
- Product (DG02691): D05031<JP/US>

Cross-references
- CAS: 108147-54-2
- PubChem: 172232452
- PDB-CCD: DGJ[PDBj]
